Target: AREL1
Organism: Homo sapiens
Identifier: O15033
Protein name: Apoptosis-resistant E3 ubiquitin protein ligase 1

Regulation collected from pathway and interaction resources:
- BIRC6+RPS27A complex activates AREL1 [SIGNOR; PMID 34199813]
- BIRC6+UBA52 complex activates AREL1 [SIGNOR; PMID 34199813]
- BIRC6+UBB complex activates AREL1 [SIGNOR; PMID 34199813]
- BIRC6+UBC complex activates AREL1 [SIGNOR; PMID 34199813]
- GSK3B (Glycogen synthase kinase-3 beta) inhibits AREL1 [PhosphoSite, SIGNOR; PMID 27162139]
- RPS27A+UBE2A complex activates AREL1 [SIGNOR; PMID 34199813]
- RPS27A+UBE2B complex activates AREL1 [SIGNOR; PMID 34199813]
- RPS27A+UBE2C complex activates AREL1 [SIGNOR; PMID 34199813]
- RPS27A+UBE2D1 complex activates AREL1 [SIGNOR; PMID 34199813]
- RPS27A+UBE2D2 complex activates AREL1 [SIGNOR; PMID 34199813]
- RPS27A+UBE2D3 complex activates AREL1 [SIGNOR; PMID 34199813]
- RPS27A+UBE2D4 complex activates AREL1 [SIGNOR; PMID 34199813]
- RPS27A+UBE2E1 complex activates AREL1 [SIGNOR; PMID 34199813]
- RPS27A+UBE2E2 complex activates AREL1 [SIGNOR; PMID 34199813]
- RPS27A+UBE2E3 complex activates AREL1 [SIGNOR; PMID 34199813]
- RPS27A+UBE2G1 complex activates AREL1 [SIGNOR; PMID 34199813]
- RPS27A+UBE2G2 complex activates AREL1 [SIGNOR; PMID 34199813]
- RPS27A+UBE2H complex activates AREL1 [SIGNOR; PMID 34199813]
- RPS27A+UBE2I complex activates AREL1 [SIGNOR; PMID 34199813]
- RPS27A+UBE2J1 complex activates AREL1 [SIGNOR; PMID 34199813]
- RPS27A+UBE2J2 complex activates AREL1 [SIGNOR; PMID 34199813]
- RPS27A+UBE2K complex activates AREL1 [SIGNOR; PMID 34199813]
- RPS27A+UBE2L3 complex activates AREL1 [SIGNOR; PMID 34199813]
- RPS27A+UBE2L5 complex activates AREL1 [SIGNOR; PMID 34199813]
- RPS27A+UBE2L6 complex activates AREL1 [SIGNOR; PMID 34199813]
- RPS27A+UBE2M complex activates AREL1 [SIGNOR; PMID 34199813]
- RPS27A+UBE2N complex activates AREL1 [SIGNOR; PMID 34199813]
- RPS27A+UBE2NL complex activates AREL1 [SIGNOR; PMID 34199813]
- RPS27A+UBE2Q1 complex activates AREL1 [SIGNOR; PMID 34199813]
- RPS27A+UBE2Q2 complex activates AREL1 [SIGNOR; PMID 34199813]
- RPS27A+UBE2R2 complex activates AREL1 [SIGNOR; PMID 34199813]
- RPS27A+UBE2S complex activates AREL1 [SIGNOR; PMID 34199813]
- RPS27A+UBE2T complex activates AREL1 [SIGNOR; PMID 34199813]
- RPS27A+UBE2U complex activates AREL1 [SIGNOR; PMID 34199813]
- RPS27A+UBE2V1 complex activates AREL1 [SIGNOR; PMID 34199813]
- RPS27A+UBE2V2 complex activates AREL1 [SIGNOR; PMID 34199813]
- RPS27A+UBE2W complex activates AREL1 [SIGNOR; PMID 34199813]
- RPS27A+UBE2Z complex activates AREL1 [SIGNOR; PMID 34199813]
- UBA52+UBE2A complex activates AREL1 [SIGNOR; PMID 34199813]
- UBA52+UBE2B complex activates AREL1 [SIGNOR; PMID 34199813]
- UBA52+UBE2C complex activates AREL1 [SIGNOR; PMID 34199813]
- UBA52+UBE2D1 complex activates AREL1 [SIGNOR; PMID 34199813]
- UBA52+UBE2D2 complex activates AREL1 [SIGNOR; PMID 34199813]
- UBA52+UBE2D3 complex activates AREL1 [SIGNOR; PMID 34199813]
- UBA52+UBE2D4 complex activates AREL1 [SIGNOR; PMID 34199813]
- UBA52+UBE2E1 complex activates AREL1 [SIGNOR; PMID 34199813]
- UBA52+UBE2E2 complex activates AREL1 [SIGNOR; PMID 34199813]
- UBA52+UBE2E3 complex activates AREL1 [SIGNOR; PMID 34199813]
- UBA52+UBE2G1 complex activates AREL1 [SIGNOR; PMID 34199813]
- UBA52+UBE2G2 complex activates AREL1 [SIGNOR; PMID 34199813]
- UBA52+UBE2H complex activates AREL1 [SIGNOR; PMID 34199813]
- UBA52+UBE2I complex activates AREL1 [SIGNOR; PMID 34199813]
- UBA52+UBE2J1 complex activates AREL1 [SIGNOR; PMID 34199813]
- UBA52+UBE2J2 complex activates AREL1 [SIGNOR; PMID 34199813]
- UBA52+UBE2K complex activates AREL1 [SIGNOR; PMID 34199813]
- UBA52+UBE2L3 complex activates AREL1 [SIGNOR; PMID 34199813]
- UBA52+UBE2L5 complex activates AREL1 [SIGNOR; PMID 34199813]
- UBA52+UBE2L6 complex activates AREL1 [SIGNOR; PMID 34199813]
- UBA52+UBE2M complex activates AREL1 [SIGNOR; PMID 34199813]
- UBA52+UBE2N complex activates AREL1 [SIGNOR; PMID 34199813]
- UBA52+UBE2NL complex activates AREL1 [SIGNOR; PMID 34199813]
- UBA52+UBE2Q1 complex activates AREL1 [SIGNOR; PMID 34199813]
- UBA52+UBE2Q2 complex activates AREL1 [SIGNOR; PMID 34199813]
- UBA52+UBE2R2 complex activates AREL1 [SIGNOR; PMID 34199813]
- UBA52+UBE2S complex activates AREL1 [SIGNOR; PMID 34199813]
- UBA52+UBE2T complex activates AREL1 [SIGNOR; PMID 34199813]
- UBA52+UBE2U complex activates AREL1 [SIGNOR; PMID 34199813]
- UBA52+UBE2V1 complex activates AREL1 [SIGNOR; PMID 34199813]
- UBA52+UBE2V2 complex activates AREL1 [SIGNOR; PMID 34199813]
- UBA52+UBE2W complex activates AREL1 [SIGNOR; PMID 34199813]
- UBA52+UBE2Z complex activates AREL1 [SIGNOR; PMID 34199813]
- UBB+UBE2A complex activates AREL1 [SIGNOR; PMID 34199813]
- UBB+UBE2B complex activates AREL1 [SIGNOR; PMID 34199813]
- UBB+UBE2C complex activates AREL1 [SIGNOR; PMID 34199813]
- UBB+UBE2D1 complex activates AREL1 [SIGNOR; PMID 34199813]
- UBB+UBE2D2 complex activates AREL1 [SIGNOR; PMID 34199813]
- UBB+UBE2D3 complex activates AREL1 [SIGNOR; PMID 34199813]
- UBB+UBE2D4 complex activates AREL1 [SIGNOR; PMID 34199813]
- UBB+UBE2E1 complex activates AREL1 [SIGNOR; PMID 34199813]
- UBB+UBE2E2 complex activates AREL1 [SIGNOR; PMID 34199813]
- UBB+UBE2E3 complex activates AREL1 [SIGNOR; PMID 34199813]
- UBB+UBE2G1 complex activates AREL1 [SIGNOR; PMID 34199813]
- UBB+UBE2G2 complex activates AREL1 [SIGNOR; PMID 34199813]
- UBB+UBE2H complex activates AREL1 [SIGNOR; PMID 34199813]
- UBB+UBE2I complex activates AREL1 [SIGNOR; PMID 34199813]
- UBB+UBE2J1 complex activates AREL1 [SIGNOR; PMID 34199813]
- UBB+UBE2J2 complex activates AREL1 [SIGNOR; PMID 34199813]
- UBB+UBE2K complex activates AREL1 [SIGNOR; PMID 34199813]
- UBB+UBE2L3 complex activates AREL1 [SIGNOR; PMID 34199813]
- UBB+UBE2L5 complex activates AREL1 [SIGNOR; PMID 34199813]
- UBB+UBE2L6 complex activates AREL1 [SIGNOR; PMID 34199813]
- UBB+UBE2M complex activates AREL1 [SIGNOR; PMID 34199813]
- UBB+UBE2N complex activates AREL1 [SIGNOR; PMID 34199813]
- UBB+UBE2NL complex activates AREL1 [SIGNOR; PMID 34199813]
- UBB+UBE2Q1 complex activates AREL1 [SIGNOR; PMID 34199813]
- UBB+UBE2Q2 complex activates AREL1 [SIGNOR; PMID 34199813]
- UBB+UBE2R2 complex activates AREL1 [SIGNOR; PMID 34199813]
- UBB+UBE2S complex activates AREL1 [SIGNOR; PMID 34199813]
- UBB+UBE2T complex activates AREL1 [SIGNOR; PMID 34199813]
- UBB+UBE2U complex activates AREL1 [SIGNOR; PMID 34199813]
- UBB+UBE2V1 complex activates AREL1 [SIGNOR; PMID 34199813]
- UBB+UBE2V2 complex activates AREL1 [SIGNOR; PMID 34199813]
- UBB+UBE2W complex activates AREL1 [SIGNOR; PMID 34199813]
- UBB+UBE2Z complex activates AREL1 [SIGNOR; PMID 34199813]
- UBC+UBE2A complex activates AREL1 [SIGNOR; PMID 34199813]
- UBC+UBE2B complex activates AREL1 [SIGNOR; PMID 34199813]
- UBC+UBE2C complex activates AREL1 [SIGNOR; PMID 34199813]
- UBC+UBE2D1 complex activates AREL1 [SIGNOR; PMID 34199813]
- UBC+UBE2D2 complex activates AREL1 [SIGNOR; PMID 34199813]
- UBC+UBE2D3 complex activates AREL1 [SIGNOR; PMID 34199813]
- UBC+UBE2D4 complex activates AREL1 [SIGNOR; PMID 34199813]
- UBC+UBE2E1 complex activates AREL1 [SIGNOR; PMID 34199813]
- UBC+UBE2E2 complex activates AREL1 [SIGNOR; PMID 34199813]
- UBC+UBE2E3 complex activates AREL1 [SIGNOR; PMID 34199813]
- UBC+UBE2G1 complex activates AREL1 [SIGNOR; PMID 34199813]
- UBC+UBE2G2 complex activates AREL1 [SIGNOR; PMID 34199813]
- UBC+UBE2H complex activates AREL1 [SIGNOR; PMID 34199813]
- UBC+UBE2I complex activates AREL1 [SIGNOR; PMID 34199813]
- UBC+UBE2J1 complex activates AREL1 [SIGNOR; PMID 34199813]
- UBC+UBE2J2 complex activates AREL1 [SIGNOR; PMID 34199813]
- UBC+UBE2K complex activates AREL1 [SIGNOR; PMID 34199813]
- UBC+UBE2L3 complex activates AREL1 [SIGNOR; PMID 34199813]
- UBC+UBE2L5 complex activates AREL1 [SIGNOR; PMID 34199813]
- UBC+UBE2L6 complex activates AREL1 [SIGNOR; PMID 34199813]
- UBC+UBE2M complex activates AREL1 [SIGNOR; PMID 34199813]
- UBC+UBE2N complex activates AREL1 [SIGNOR; PMID 34199813]
- UBC+UBE2NL complex activates AREL1 [SIGNOR; PMID 34199813]
- UBC+UBE2Q1 complex activates AREL1 [SIGNOR; PMID 34199813]
- UBC+UBE2Q2 complex activates AREL1 [SIGNOR; PMID 34199813]
- UBC+UBE2R2 complex activates AREL1 [SIGNOR; PMID 34199813]
- UBC+UBE2S complex activates AREL1 [SIGNOR; PMID 34199813]
- UBC+UBE2T complex activates AREL1 [SIGNOR; PMID 34199813]
- UBC+UBE2U complex activates AREL1 [SIGNOR; PMID 34199813]
- UBC+UBE2V1 complex activates AREL1 [SIGNOR; PMID 34199813]
- UBC+UBE2V2 complex activates AREL1 [SIGNOR; PMID 34199813]
- UBC+UBE2W complex activates AREL1 [SIGNOR; PMID 34199813]
- UBC+UBE2Z complex activates AREL1 [SIGNOR; PMID 34199813]
- AR (Androgen receptor) regulates transcription of AREL1 [HTRIdb; PMID 20610535]
- Phosphorylation at Thr783 by GSK3B [PhosphoSite, SIGNOR; PMID 27162139]

Intercellular roles and location: intracellular, transmembrane, transmembrane predicted